Islam2010_Dehalococcoides_Metabolism (BioModels MODEL1011080003): Lipid Metabolism
Organism: Dehalococcoides
72 reactions and 21 genes.

reaction | equation | compartment | EC | gene rule | PMID
acetyl CoA carboxylase | Acetyl CoA + ATP + Bicarbonate -> ADP + H + Malonyl CoA + Phosphate | cytosol | 6.4.1.2 | 24 and 25 | -
b ketoacyl synthetase Iso C170 | 17 H + Isovaleryl CoA + 6 Malonyl CoA + 12 Nicotinamide adenine dinucleotide phosphate reduced -> 6 CO2 + 7 CoA + Fatty acid Iso C170 + 5 H2O + 12 NADP+ | cytosol | 2.3.1.41 | 338 | -
fatty acid CoA ligase Iso C170 | ATP + CoA + Fatty acid Iso C170 <-> AMP + Iso C170 CoA + Diphosphate | cytosol | 6.2.1.3 | 419 or 268 or 286 | -
b ketoacyl synthetase n C181 | Acetyl CoA + 22 H + 8 Malonyl CoA + 15 Nicotinamide adenine dinucleotide phosphate reduced -> 8 CO2 + 9 CoA + 7 H2O + 15 NADP+ + octadecenoate n C181 | cytosol | 2.3.1.41 | 338 | -
fatty acid CoA ligase octadecenoate | ATP + CoA + octadecenoate n C181 <-> AMP + Octadecenoyl CoA n C181CoA + Diphosphate | cytosol | 6.2.1.3 | 419 or 268 or 286 | -
Malonyl CoAacyl carrier protein S malonyltransferase | acyl carrier protein + Malonyl CoA -> CoA + Malonyl acyl carrier protein | cytosol | 2.3.1.39 | 339 | -
Acyl acyl carrier proteinmalonyl acyl carrier protein C acyltransferase decarboxylating | Acetyl ACP + H + Malonyl acyl carrier protein -> acyl carrier protein + Acetoacetyl ACP + CO2 | cytosol | 2.3.1.41 | 274 | -
Acetyl CoAacyl carrier protein S acetyltransferase | acyl carrier protein + Acetyl CoA -> Acetyl ACP + CoA | cytosol | 2.3.1.38 | 274 | -
fatty acyl ACP hydrolase | Dodecanoyl ACP n C120ACP + H2O <-> acyl carrier protein + dodecanoate C120 + H | cytosol | 3.1.2.14 | 339 | -
fatty acyl ACP hydrolase | H2O + Myristoyl ACP n C140ACP <-> acyl carrier protein + H + tetradecanoate C140 | cytosol | 3.1.2.14 | 339 | -
fatty acyl ACP hydrolase | H2O + Palmitoyl ACP n C160ACP <-> acyl carrier protein + H + Hexadecanoate n C160 | cytosol | 3.1.2.14 | 339 | -
fatty acyl ACP hydrolase | H2O + Octadecanoyl ACP n C180ACP <-> acyl carrier protein + H + octadecanoate n C180 | cytosol | 3.1.2.14 | 339 | -
fatty acyl ACP hydrolase | H2O + Icosanoyl ACP n C200ACP <-> acyl carrier protein + H + Icosanoate n C200 | cytosol | 3.1.2.14 | 339 | -
fatty acid CoA ligase icosanoate | ATP + CoA + Icosanoate n C200 <-> AMP + Icosanoyl CoA n C200 CoA + Diphosphate | cytosol | 6.2.1.3 | 419 or 268 or 286 | -
fatty acid CoA ligase octadecanoate | ATP + CoA + octadecanoate n C180 <-> AMP + Diphosphate + Stearyl CoA n C180CoA | cytosol | 6.2.1.3 | 419 or 268 or 286 | -
fatty acid CoA ligase hexadecanoate | ATP + CoA + Hexadecanoate n C160 <-> AMP + Palmitoyl CoA n C160CoA + Diphosphate | cytosol | 6.2.1.3 | 419 or 268 or 286 | -
fatty acid CoA ligase tetradecanoate | ATP + CoA + tetradecanoate C140 <-> AMP + Diphosphate + Tetradecanoyl CoA n C140CoA | cytosol | 6.2.1.3 | 419 or 268 or 286 | -
fatty acid CoA ligase dodecanoate | ATP + CoA + dodecanoate C120 <-> AMP + Dodecanoyl CoA n C120CoA + Diphosphate | cytosol | 6.2.1.3 | 419 or 268 or 286 | -
3R 3 Hydroxybutanoyl acyl carrier proteinNADP oxidoreductase | Acetoacetyl ACP + H + Nicotinamide adenine dinucleotide phosphate reduced -> 3R 3 Hydroxybutanoyl acyl carrier protein + NADP+ | cytosol | 1.1.1.100 | 340 or 189 | -
3R 3 Hydroxybutanoyl acyl carrier protein hydro lyase | 3R 3 Hydroxybutanoyl acyl carrier protein -> But 2 enoyl acyl carrier protein + H2O | cytosol | 4.2.1.58 | 339 | -
Butyryl acyl carrier proteinmalonyl CoA C acyltransferase | But 2 enoyl acyl carrier protein + H + Nicotinamide adenine dinucleotide reduced -> Butyryl acyl carrier protein + NAD+ | cytosol | 1.3.1.10 | 338 | -
Butyryl acyl carrier proteinmalonyl acyl carrier proteinC acyltransferase decarboxylating | Butyryl acyl carrier protein + H + Malonyl acyl carrier protein -> 3 Oxohexanoyl acyl carrier protein + acyl carrier protein + CO2 | cytosol | 2.3.1.41 | 274 | -
3R 3 Hydroxyhexanoyl acyl carrier proteinNADP oxidoreductase | 3 Oxohexanoyl acyl carrier protein + H + Nicotinamide adenine dinucleotide phosphate reduced -> R 3 Hydroxyhexanoyl acp + NADP+ | cytosol | 1.1.1.100 | 340 or 189 | -
3R 3 Hydroxybutanoyl acyl carrier protein hydro lyase | R 3 Hydroxyhexanoyl acp -> trans Hex 2 enoyl acp + H2O | cytosol | 4.2.1.58 | 339 | -
Hexanoyl acyl carrier proteinmalonyl CoA C acyltransferase | trans Hex 2 enoyl acp + H + Nicotinamide adenine dinucleotide reduced -> Hexanoyl acyl carrier protein + NAD+ | cytosol | 1.3.1.10 | 338 | -
Hexanoyl acyl carrier proteinmalonyl acyl carrier protein C acyltransferase | H + Hexanoyl acyl carrier protein + Malonyl acyl carrier protein -> 3 Oxooctanoyl acyl carrier protein + acyl carrier protein + CO2 | cytosol | 2.3.1.41 | 274 | -
3R 3 Hydroxyoctanoyl acyl carrier proteinNADP oxidoreductase | 3 Oxooctanoyl acyl carrier protein + H + Nicotinamide adenine dinucleotide phosphate reduced -> R 3 Hydroxyoctanoyl acyl carrier protein + NADP+ | cytosol | 1.1.1.100 | 340 or 189 | -
3R 3 Hydroxybutanoyl acyl carrier protein hydro lyase | R 3 Hydroxyoctanoyl acyl carrier protein -> trans Oct 2 enoyl acp + H2O | cytosol | 4.2.1.58 | 339 | -
Octanoyl acyl carrier proteinmalonyl CoA C acyltransferase | trans Oct 2 enoyl acp + H + Nicotinamide adenine dinucleotide reduced -> NAD+ + Octanoyl acyl carrier protein | cytosol | 1.3.1.10 | 338 | -
Octanoyl acyl carrier proteinmalonyl acyl carrier protein C acyltransferase decarboxylating | H + Malonyl acyl carrier protein + Octanoyl acyl carrier protein -> 3 Oxodecanoyl acyl carrier protein + acyl carrier protein + CO2 | cytosol | 2.3.1.41 | 274 | -
3R 3 Hydroxydecanoyl acyl carrier proteinNADP oxidoreductase | 3 Oxodecanoyl acyl carrier protein + H + Nicotinamide adenine dinucleotide phosphate reduced -> 3R 3 Hydroxydecanoyl acyl carrier protein + NADP+ | cytosol | 1.1.1.100 | 340 or 189 | -
3R 3 Hydroxybutanoyl acyl carrier protein hydro lyase | 3R 3 Hydroxydecanoyl acyl carrier protein -> trans Dec 2 enoyl acyl carrier protein + H2O | cytosol | 4.2.1.58 | 339 | -
Decanoyl acyl carrier proteinmalonyl CoA C acyltransferase | trans Dec 2 enoyl acyl carrier protein + H + Nicotinamide adenine dinucleotide reduced -> Decanoyl acyl carrier protein + NAD+ | cytosol | 1.3.1.10 | 338 | -
Decanoyl acyl carrier proteinmalonyl acyl carrier protein C acyltransferase | Decanoyl acyl carrier protein + H + Malonyl acyl carrier protein -> 3 Oxododecanoyl acyl carrier protein + acyl carrier protein + CO2 | cytosol | 2.3.1.41 | 274 | -
3R 3 Hydroxydodecanoyl acyl carrier proteinNADP oxidoreductase | 3 Oxododecanoyl acyl carrier protein + H + Nicotinamide adenine dinucleotide phosphate reduced -> R 3 Hydroxydodecanoyl acyl carrier protein + NADP+ | cytosol | 1.1.1.100 | 340 or 189 | -
3R 3 Hydroxybutanoyl acyl carrier protein hydro lyase | R 3 Hydroxydodecanoyl acyl carrier protein -> trans Dodec 2 enoyl acyl carrier protein + H2O | cytosol | 4.2.1.58 | 339 | -
Dodecanoyl acyl carrier protein malonyl CoA C acyltransferase | trans Dodec 2 enoyl acyl carrier protein + H + Nicotinamide adenine dinucleotide reduced -> Dodecanoyl ACP n C120ACP + NAD+ | cytosol | 1.3.1.10 | 338 | -
Dodecanoyl acyl carrier proteinmalonyl acyl carrier protein C acyltransferase | Dodecanoyl ACP n C120ACP + H + Malonyl acyl carrier protein -> 3 Oxotetradecanoyl acyl carrier protein + acyl carrier protein + CO2 | cytosol | 2.3.1.41 | 274 | -
3R 3 Hydroxytetradecanoyl acyl carrier proteinNADP oxidoreductase | 3 Oxotetradecanoyl acyl carrier protein + H + Nicotinamide adenine dinucleotide phosphate reduced -> 3R 3 Hydroxytetradecanoyl acyl carrier protein + NADP+ | cytosol | 1.1.1.100 | 340 or 189 | -
3R 3 Hydroxypalmitoyl acyl carrier protein hydro lyase | 3R 3 Hydroxytetradecanoyl acyl carrier protein -> H2O + Tetradecenoyl ACP n C141ACP | cytosol | 4.2.1.58 | 339 | -
Tetradecanoyl acyl carrier proteinmalonyl CoA C acyltransferase | Myristoyl ACP n C140ACP + NAD+ <-> H + Nicotinamide adenine dinucleotide reduced + Tetradecenoyl ACP n C141ACP | cytosol | 1.3.1.10 | 338 | -
Tetradecanoyl acyl carrier proteinmalonyl acyl carrier protein C acyltransferase | H + Malonyl acyl carrier protein + Myristoyl ACP n C140ACP -> 3 Oxohexadecanoyl acp + acyl carrier protein + CO2 | cytosol | 2.3.1.41 | 274 | -
3R 3 Hydroxypalmitoyl acyl carrier proteinNADP oxidoreductase | 3 Oxohexadecanoyl acp + H + Nicotinamide adenine dinucleotide phosphate reduced -> 3R 3 Hydroxypalmitoyl acyl carrier protein + NADP+ | cytosol | 1.1.1.100 | 340 or 189 | -
3R 3 Hydroxypalmitoyl acyl carrier protein hydro lyase | 3R 3 Hydroxypalmitoyl acyl carrier protein -> H2O + Hexadecenoyl ACP n C161ACP | cytosol | 4.2.1.58 | 339 | -
Hexadecanoyl acyl carrier proteinmalonyl CoA C acyltransferase | NAD+ + Palmitoyl ACP n C160ACP <-> H + Hexadecenoyl ACP n C161ACP + Nicotinamide adenine dinucleotide reduced | cytosol | 1.3.1.10 | 338 | -
Hexadecanoyl acyl carrier proteinmalonyl acyl carrier protein C acyltransferase | H + Malonyl acyl carrier protein + Palmitoyl ACP n C160ACP -> 3 Oxooctadecanoyl acp + acyl carrier protein + CO2 | cytosol | 2.3.1.41 | 274 | -
3R 3 Hydroxyoctadecanoyl acyl carrier proteinNADP oxidoreductase | 3 Oxooctadecanoyl acp + H + Nicotinamide adenine dinucleotide phosphate reduced -> 3R 3 Hydroxyoctadecanoyl acyl carrier protein + NADP+ | cytosol | 1.1.1.100 | 340 or 189 | -
3R 3 Hydroxyoctadecanoyl acyl carrier protein hydro lyase | 3R 3 Hydroxyoctadecanoyl acyl carrier protein -> trans Octadec 2 enoyl acyl carrier protein + H2O | cytosol | 4.2.1.58 | 339 | -
Octadecanoyl acyl carrier proteinmalonyl CoA C acyltransferase | trans Octadec 2 enoyl acyl carrier protein + H + Nicotinamide adenine dinucleotide reduced -> NAD+ + Octadecanoyl ACP n C180ACP | cytosol | 1.3.1.10 | 338 | -
Octadecanoyl acyl carrier proteinmalonyl acyl carrier protein C acyltransferase | H + Malonyl acyl carrier protein + Octadecanoyl ACP n C180ACP -> 3 Oxoicosanoyl acyl carrier protein + acyl carrier protein + CO2 | cytosol | 2.3.1.41 | 274 | -
3R 3 Hydroxyicosanoyl acyl carrier proteinNADP oxidoreductase | 3 Oxoicosanoyl acyl carrier protein + H + Nicotinamide adenine dinucleotide phosphate reduced -> 3R 3 Hydroxyicosanoyl aceyl carrier protein + NADP+ | cytosol | 1.1.1.100 | 340 or 189 | -
3R 3 Hydroxyicosanoyl acyl carrier protein hydro lyase | 3R 3 Hydroxyicosanoyl aceyl carrier protein -> trans Icos 2 enoyl aceyl carrier protein + H2O | cytosol | 4.2.1.58 | 339 | -
Icosanoyl acyl carrier proteinmalonyl CoA C acyltransferase | trans Icos 2 enoyl aceyl carrier protein + H + Nicotinamide adenine dinucleotide reduced -> Icosanoyl ACP n C200ACP + NAD+ | cytosol | 1.3.1.10 | 338 | -
acyl carrier protein synthase | apoprotein acyl carrier protein RHO + CoA -> acyl carrier protein + H + Adenosine 3 5 bisphosphate | cytosol | 2.7.8.7 | 90 | -
alcohol dehydrogenase glycerol | D Glyceraldehyde + H + Nicotinamide adenine dinucleotide reduced <-> Glycerol + NAD+ | cytosol | 1.1.1.1 | 27 or 15 | -
aldehyde dehydrogenase glyceraldehyde NAD | D Glyceraldehyde + H2O + NAD+ <-> R Glycerate + 2 H + Nicotinamide adenine dinucleotide reduced | cytosol | 1.2.1.3 | 342 | -
diacylglycerol kinase | 1 2 Diacylglycerol + ATP -> 1 2 Diacyl sn glycerol 3 phosphate + ADP + H | cytosol | 2.7.1.107 | 77 | -
phosphatidate cytidylyltransferase | 1 2 Diacyl sn glycerol 3 phosphate + CTP + H -> CDPdiacylglycerol + Diphosphate | cytosol | 2.7.7.41 | 59 | -
CDPdiacylglycerolsn glycerol 3 phosphate 3 phosphatidyltransferase | CDPdiacylglycerol + sn Glycerol 3 phosphate -> CMP + H + Phosphatidylglycerophosphate | cytosol | - | 279 | -
Phosphatidylglycerophosphate phosphohydrolase | H2O + Phosphatidylglycerophosphate -> Phosphatidylglycerol + Phosphate | cytosol | 3.1.3.27 | 361 | -
cardiolipin synthetase | CDPdiacylglycerol + Phosphatidylglycerol -> Cardiolipin + CMP + H | cytosol | - | 279 | -
CDPdiacylglycerol serine O phosphatidyltransferase | CDPdiacylglycerol + L Serine -> CMP + H + Phosphatidylserine | cytosol | 2.7.8.8 | 279 | -
dimethylallyltranstransferase | Dimethylallyl diphosphate + Isopentenyl diphosphate -> Geranyl diphosphate + Diphosphate | cytosol | 2.5.1.1 | 67 | -
geranyltranstransferase | Geranyl diphosphate + Isopentenyl diphosphate -> Farnesyl diphosphate + Diphosphate | cytosol | 2.5.1.10 | 67 | -
farnesyltranstransferase | Farnesyl diphosphate + Isopentenyl diphosphate -> Geranylgeranyl diphosphate + Diphosphate | cytosol | 2.5.1.29 | 67 | -
geranylgeranyltranstransferase | Geranylgeranyl diphosphate + Isopentenyl diphosphate -> all trans Pentaprenyl diphosphate + Diphosphate | cytosol | 2.5.1.81 | 67 | -
trans pentaprenyltranstransferase | Isopentenyl diphosphate + all trans Pentaprenyl diphosphate -> all trans Hexaprenyl diphosphate + Diphosphate | cytosol | 2.5.1.33 | 67 | -
trans hexaprenyltranstransferase | all trans Hexaprenyl diphosphate + Isopentenyl diphosphate -> all trans Heptaprenyl diphosphate + Diphosphate | cytosol | 2.5.1.30 | 67 | -
trans heptaprenyltranstransferase | all trans Heptaprenyl diphosphate + Isopentenyl diphosphate -> all trans Octaprenyl diphosphate + Diphosphate | cytosol | - | 67 | -
trans octaprenyltranstransferase | Isopentenyl diphosphate + all trans Octaprenyl diphosphate -> all trans Nonaprenyl diphosphate + Diphosphate | cytosol | 2.5.1.11 | 67 | -
L fuculose 1 phosphate aldolase | L Fuculose 1 phosphate <-> Dihydroxyacetone phosphate + L Lactaldehyde | cytosol | 4.1.2.17 | 410 | -
Mannosyl 3 phosphoglycerate synthase | 3 Phospho D glycerate + GDP D mannose + 2 H <-> 2 alpha D Mannosyl 3 phosphoglycerate + GDP | cytosol | 2.4.1.217 | 356 | -

Genes: 274, 24, 25, 90, 27, 15, 342, 338, 279, 77, 67, 339, 419, 268, 286, 410, 340, 189, 356, 361, 59